Pathway: L-methionine biosynthesis via salvage pathway
Organism: Escherichia coli O17:K52:H18 (strain UMN026 / ExPEC)

Class: Amino-acid biosynthesis

Sub-pathway: S-methyl-5-thio-alpha-D-ribose 1-phosphate from S-methyl-5'-thioadenosine (hydrolase route)
Step 1 of 2: 5'-methylthioadenosine/S-adenosylhomocysteine nucleosidase, gene mtnN (ECUMN_0157), UniProt B7N828, EC 3.2.2.9
  S-adenosyl-L-homocysteine + H2O = S-(5-deoxy-D-ribos-5-yl)-L-homocysteine + adenine [RHEA:17805]
  S-methyl-5'-thioadenosine + H2O = 5-(methylsulfanyl)-D-ribose + adenine [RHEA:13617]
  5'-deoxyadenosine + H2O => 5-deoxy-D-ribose + adenine [RHEA:29859]
  Function: Catalyzes the irreversible cleavage of the glycosidic bond in both 5'-methylthioadenosine (MTA) and S-adenosylhomocysteine (SAH/AdoHcy) to adenine and the corresponding thioribose, 5'-methylthioribose and S-ribosylhomocysteine, respectively. Also cleaves 5'-deoxyadenosine, a toxic by-product of radical S-adenosylmethionine (SAM) enzymes, into 5-deoxyribose and adenine. Thus, is required for in vivo function of the radical SAM enzymes biotin synthase and lipoic acid synthase, that are inhibited by 5'-deoxyadenosine accumulation.
  Evidence for the pathway: by sequence model

Sub-pathway: L-methionine from S-methyl-5-thio-alpha-D-ribose 1-phosphate
Step 1 of 6: Methylthioribose-1-phosphate isomerase, gene mtnA (ECUMN_4890), UniProt B7NGT8, EC 5.3.1.23
  5-(methylsulfanyl)-alpha-D-ribose 1-phosphate = 5-(methylsulfanyl)-D-ribulose 1-phosphate [RHEA:19989]
  Function: Catalyzes the interconversion of methylthioribose-1-phosphate (MTR-1-P) into methylthioribulose-1-phosphate (MTRu-1-P).
  Evidence for the pathway: by sequence model
